Organism: Homo sapiens
Source: CollecTRI2
Regulator class: transcription cofactor
Content: signed links from curated resources and from text mining of abstracts (ExTRI2); counts in brackets are statements of an increase or a decrease

Activated targets (2):
- POU5F1 (POU class 5 homeobox 1): ExTRI2; PMID 31005419
- MYC (MYC proto-oncogene, bHLH transcription factor): ExTRI2 (2 up, 0 down); PMID 31005419

Regulator: TAF6L (TATA-box binding protein associated factor 6 like)
